2,5-Dichloro-4-oxohex-2-enedioate (cpd09314) in ModelSEED biochemistry

formula C6H2Cl2O5, charge -2, mass 224.0; SMILES O=C([O-])/C(Cl)=C\C(=O)C(Cl)C(=O)[O-]; InChIKey PLPVRWUZGSFJJB-OWOJBTEDSA-L

Synonyms: 2,5-dichloromaleylacetate

KEGG C12835; MetaCyc CPD-10637

Formed in:
- H2O + 2,5-Dichloro-carboxymethylenebut-2-en-4-olide => H+ + 2,5-Dichloro-4-oxohex-2-enedioate (rxn04650, EC 3.1.1.45)
- NAD-P-OR-NOP + 2,5-dichloro-3-oxoadipate <=> H+ + 2,5-Dichloro-4-oxohex-2-enedioate + NADH-P-OR-NOP (rxn42359, EC 1.3.1.32)
Consumed in:
- 2 NADH + H+ + 2,5-Dichloro-4-oxohex-2-enedioate <=> 2 NAD + Cl- + 2-Chloro-3-oxoadipate (rxn04663, EC 1.3.1.32)
- NADH + 2,5-Dichloro-4-oxohex-2-enedioate <=> NAD + Cl- + 5-chloromaleylacetate (rxn25914)